# WDR5
Organism: Homo sapiens
Identifier: P61964
Protein name: WD repeat-containing protein 5

Regulation collected from pathway and interaction resources:
PASK (PAS domain-containing serine/threonine-protein kinase) activates WDR5 [PhosphoSite, RLIMS-P, SIGNOR, SPIKE, Sparser; PMID 31072927, 27661449, 17145710, 17353931]
SRY (Sex-determining region Y protein) induces transcription of WDR5 [ExTRI, TRRUST, DoRothEA confidence D; PMID 22523547]
HOTTIP acts on WDR5 [LncRNADisease, lncrnadb; PMID 21423168, 21831473, 22190456]
Phosphorylation at Ser49 by PASK [PhosphoSite, RLIMS-P, SIGNOR, Sparser; PMID 27661449]
Binding partners, no direction known: ANAPC2 [HINT, HuRI; PMID 32076268]; APP [HINT, InnateDB; PMID 21244100, 21832049]; ATN1 [HINT, HPRD, IntAct, Lit-BM-17, SPIKE; PMID 33961781, 16713569, 26186194, 27705803]; BOD1L1 [HINT, IntAct; PMID 24981860, 33961781]; CHD8 [HINT, IntAct, Lit-BM-17, SPIKE; PMID 15960975, 18378692, 20085832, 24705355]; FAM199X [HINT, HuRI, IntAct; PMID 33961781, 32296183]; H3-4 [HINT, Lit-BM-17; PMID 21124902, 21135039, 24788516, 24793694]; H3C3 [BioGRID, HINT, IntAct, Lit-BM-17, SPIKE; PMID 16600877, 16829959, 16829960, 16946699, 32207970, 15960974, 17041588, 22231400, 24788516, 25330109, 34144982, 25666610]; HCFC1 [HINT, IntAct, SPIKE; PMID 12670868, 15960975, 17145710]; HSF2 [HuRI, IntAct; PMID 25416956, 31515488, 32296183]; IKBKG [InnateDB, Lit-BM-17; PMID 20098747]; KANSL1 [ELM, HINT, IntAct, Lit-BM-17; PMID 24788516, 15960975, 33961781, 19854137, 26186194, 27705803]; KANSL2 [ELM, HINT, IntAct, Lit-BM-17; PMID 24788516, 27705803]; KDM6A [HINT, IntAct; PMID 17178841, 24981860, 33961781]; KMT2A [BioGRID, ELM, HINT, HPRD, IntAct, Lit-BM-17, SPIKE; PMID 18840606, 22989411, 27598236, 22266653, 22665483, 15960975, 18829459, 19556245, 20581860, 20818375, 21220120, 23870121, 24680668, 27563068, 28182322, 31400120, 31485071, 31544921, 31804488, 33961781, 34012049, 34928138, 15199122, 20305087, 26186194, 27705803, 16878130]; KMT2B [ELM, HINT, IntAct, Lit-BM-17; PMID 22266653, 22665483, 18840606, 23995757, 24788516, 27563068, 33961781, 20305087, 26186194, 27705803]; KMT2C [ELM, HINT, IntAct, Lit-BM-17; PMID 22266653, 22665483, 17500065, 26324722, 27563068, 31485071, 27705803]; KMT2D [ELM, HINT, IntAct, Lit-BM-17; PMID 22266653, 22665483, 15960975, 17178841, 17500065, 24788516, 24981860, 27563068, 33961781, 15960974, 16603732, 17925232, 22689669, 24491801, 26186194, 27705803]; MBIP [HINT, HPRD, HuRI, IntAct, SPIKE; PMID 33961781, 16189514, 25416956, 32296183, 16713569]; MEN1 [HINT, IntAct; PMID 15960975, 24981860]; MLLT1 [BioGRID, HINT, Lit-BM-17; PMID 18829457, 18829459]; MYC [HINT, IntAct; PMID 17353931, 37581220]; NCOA6 [HINT, IntAct; PMID 17021013, 17500065, 17925232, 19047629, 19433796, 23870121, 33961781]; PAXIP1 [HINT, IntAct; PMID 17178841, 17500065, 17925232, 33961781]; RBBP5 [BioGRID, DIP, HINT, IntAct, Lit-BM-17, SPIKE; PMID 36095189, 36408368, 21220120, 15960975, 16878130, 17041588, 17178841, 17500065, 17925232, 19556245, 31400120, 31485071, 31544921, 31804488, 33961781, 34012049, 34928138, 15199122, 15960974, 16253997, 16603732, 20305087, 21531708, 21884981, 25666610, 26186194, 27705803, 16713569]; SETD1A [ELM, HINT, Lit-BM-17; PMID 22266653, 22665483, 15960975, 23453808, 23870121, 27563068, 33961781, 16253997, 17355966, 20305087, 26186194, 27705803]; SETD1B [ELM, HINT, Lit-BM-17; PMID 22266653, 22665483, 26496610, 33961781, 17355966, 26186194, 27705803]; ZXDC [HINT, HuRI, IntAct; PMID 33961781, 29892012, 32296183]; ZZZ3 [HINT, IntAct; PMID 24981860, 33961781]

Intercellular roles and location: intracellular, receptor